MNXR121767: reaction in the MetaNetX namespace

Reaction: 3-hydroxy-15-dihydrolubimin (MNXM14560) + Acceptor (MNXM8975) = a reduced two electron carrier (MNXM36) + 3-hydroxylubimin (MNXM8116)
Not balanced or not checked.

The same reaction in each source database:
- MetaCyc RXN-4848: 3-hydroxy-15-dihydrolubimin + an oxidized electron carrier <= 3-hydroxylubimin + a reduced two electron carrier
- ModelSEED rxn46702: Acceptor + 3-hydroxy-15-dihydrolubimin = 3-hydroxylubimin + Donor-H2
